Curated chemical-gene interactions, Comparative Toxicogenomics Database
Organism: Gallus gallus

Interactions in context:
- the compound binds to and results in decreased activity of [CHRNA2 protein binds to CHRNA5 protein binds to CHRNB2 protein] (PMID 10908297)
- the compound binds to and results in decreased activity of [CHRNA4 protein binds to CHRNB2 protein] (PMID 10908297)

Compound: decamethonium (MeSH C033019)
